Organisms with evidence: Azospirillum brasilense, Escherichia coli str. K-12 substr. MG1655, Bacillus licheniformis, Thermococcus kodakarensis
Source: MetaCyc

Reaction steps:
1. L-glutamine + 2-oxoglutarate + NADPH + H+ => 2 L-glutamate + NADP+ (EC 1.4.1.13)
   enzyme: glutamate synthase [Azospirillum brasilense], encoded by gltD (Q05756) + gltB (Q05755); cofactors: FMN, FAD; inhibited by L-methionine (competitive), 6-diazo-5-oxo-L-norleucine
   enzyme: glutamate synthase, gene not recorded (protein glutamate synthase subunit)
   enzyme: L-glutamate:NADP+ oxidoreductase (transaminating) [Escherichia coli], encoded by gltB (b3212) + gltD (b3213); cofactors: FAD, Fe2+; inhibited by D-aspartate, D-glutamate, L-methionine, L-aspartate; located in cytosol
   enzyme: glutamate synthase, gene not recorded (protein glutamate synthase large subunit + glutamate synthase small subunit); cofactors: FMN, FAD; inhibited by Mn2+, Ca2+, Mg2+, L-methionine sulfone, NADP+, L-methionine
   enzyme: glutamate synthase [Bacillus licheniformis], encoded by gltA, gltB
   enzyme: glutamate synthase [Thermococcus kodakarensis], encoded by gltA

Genes (3): gltD, gltB, gltA

The pathway described above is: L-glutamine degradation II

Identifier: GLUTAMINEFUM-PWY
Pathway class: L-glutamine Degradation
Linked pathways: L-glutamate -> L-glutamate degradation II
Expected taxonomic range: Archaea; Bacteria
